L-homomethionine,[NADPH---hemoprotein reductase]:oxygen oxidoreductase
KEGG reaction R11646

Equation:
L-Polyhomomethionine + 2 [Reduced NADPH---hemoprotein reductase] + 2 Oxygen <=> omega-(Methylthio)-(E)-alkanal oxime + 2 [Oxidized NADPH---hemoprotein reductase] + CO2 + 3 H2O

Compounds:
  H2O (C00001, H2O)
  Oxygen (C00007, O2)
  CO2 (C00011, CO2)
  [Reduced NADPH---hemoprotein reductase] (C03024)
  [Oxidized NADPH---hemoprotein reductase] (C03161)
  L-Polyhomomethionine (C21534, C5H11NO2S(CH2)n)
  omega-(Methylthio)-(E)-alkanal oxime (C21535, C4H9NOS(CH2)n)

Substrate-product pairs:
  L-Polyhomomethionine / omega-(Methylthio)-(E)-alkanal oxime (RC02295)

Enzymes:
  homomethionine N-monooxygenase (EC 1.14.14.42)

Comment:
  three-step reaction (see R11647+R11648+R11649)

Cross-references:
  RHEA: 51975
